Organism: Gluconobacter oxydans (strain 621H) (Gluconobacter suboxydans)

Sub-pathway: protoheme from protoporphyrin-IX
Step 1 of 1: Ferrochelatase, gene hemH (GOX0874), UniProt Q5FSJ9, EC 4.98.1.1
  heme b + 2 H(+) = protoporphyrin IX + Fe(2+) [RHEA:22584]
  Location: Cytoplasm
  Evidence for the pathway: by sequence model

Pathway: protoheme biosynthesis (porphyrin-containing compound metabolism) in Gluconobacter oxydans (strain 621H) (Gluconobacter suboxydans).
